A drug

Properties:
* Formula: (CH2O)n

Efficacy:
* Dental pulp devitalization agent

The drug described above: Paraformaldehyde (JP18)
KEGG drug D01494
Also called: Hyperband (TN)

Classification:
* Classification of Japanese OTC drugs > Agents for sanitation > 81 Disinfectants
* Risk category of Japanese OTC drugs > Second-class OTC drugs > Not used for human > Disinfectants
* Drugs listed in the Japanese Pharmacopoeia > Chemicals

Comment:
* polymer
* Same as: C12942
* Product (mixture): D04844<JP>

Cross-references:
* CAS: 30525-89-4
* PubChem: 7848557
* ChEBI: 31962
* LigandBox: D01494
* NIKKAJI: J209.233F
